SynGO synapse annotation of Cdkl5
GO-CAM causal activity model. Organism: Rattus norvegicus.
Rationale: Fig. 1 colocalization of CDKL5 with PSD-95, coimmunoprecipitation of CDKL5 with PSD-95 but not with Synaptophysin. Fig. 3 localization of CDKL5 to synapses depend on PSD-95 Fig. S2 CDKL5 is enriched in the PSD fraction 14/4/2017 Pim Fig.S1 (binding of recombinant PSD-95 and CDKL5) shows that the interaction of these proteins is direct. This places CDKL5 in the same cellular compartment as PSD-95 --> postsynapse.. Experimental description: Experiments with coltured neurons and biochemical analisys are form rat. These experiments are featured in Fig. 1, 3 and S2. Literal from M&M "Cell Cultures and Transfection. Cultures of cortical neurons were prepared from E18 Sprague-Dawley (SD) rat" "Affinity Purification of CDKL5-Interacting Proteins. Rat synaptosomes were purified according to the procedures described previously"

Annotated activities:
1. activity of Cdkl5 [cell fractionation, cell-based assay, cell-free assay, confocal microscopy, direct assay, immunodetection assay: PMID 23671101]
   occurs in: postsynaptic density, intracellular component (part of glutamatergic synapse (part of cerebral cortex)) [PMID 23671101]

Gene products: Cdkl5